Sodium-dependent phosphate transporter 2 (gene SLC20A2, UniProt A1A4I1, BMDBP02270)

Organism: Bos taurus
Type: enzyme
General function: Inorganic ion transport and metabolism
Specific function: Sodium-phosphate symporter which seems to play a fundamental housekeeping role in phosphate transport by absorbing phosphate from interstitial fluid for normal cellular functions such as cellular metabolism, signal transduction, and nucleic acid and lipid synthesis. In vitro, sodium-dependent phosphate uptake is not siginificantly affected by acidic and alkaline conditions, however sodium-independent phosphate uptake occurs at acidic conditions. May play a role in extracellular matrix, cartilage calcification and vascular calcification. Functions as a retroviral receptor (By similarity).

Associated metabolites
Sodium